MNXR182243: RXN-4282.c.metaexp.NAD_NADH

Reaction: 2 NADH (MNXM10) + cycloartenol (MNXM1364405) = 2 NAD(+) (MNXM8) + cycloartanol (MNXM9915)
Not balanced or not checked.

The same reaction in each source database:
- ModelSEED rxn37239 (RXN-4282.c.metaexp.NAD_NADH): 2 NADH + Cycloartenol = 2 NAD + 24(25)-dihydrocycloartenol
